Ro 48-8071
Mesocricetus auratus, Comparative Toxicogenomics Database, MeSH C105726

Ro 48-8071 results in decreased expression of mRNA:
- HMGCR (PMID 9763219)
